MNXR134089: carboxylesterase

Reaction: (R)-alpha-Cyano(6-methoxy-2-naphthyl)-methanol (MNXM162879) + (2R)-2-(4-Chlorophenyl)-3-methyl butanoate (MNXM163955) = (R)-alpha-Cyano(6-methoxy-2-naphthyl)-methyl-(2R)-2-(4-chlorophenyl)-3-methyl butanoate (MNXM165340) + H2O (WATER)
Not balanced or not checked.
Compounds:
- (R)-alpha-Cyano(6-methoxy-2-naphthyl)-methanol (MNXM162879; sabiorkM:24760)
- (2R)-2-(4-Chlorophenyl)-3-methyl butanoate (MNXM163955; sabiorkM:24764)
- (R)-alpha-Cyano(6-methoxy-2-naphthyl)-methyl-(2R)-2-(4-chlorophenyl)-3-methyl butanoate (MNXM165340; sabiorkM:24727)
- H2O (WATER; mnx:WATER), H2O, charge 0, SMILES [H]O[H]
EC numbers: 3.1.1.1 (carboxylesterase)

The same reaction in each source database:
- SABIO-RK 9887: H2O + (R)-alpha-Cyano(6-methoxy-2-naphthyl)-methyl-(2R)-2-(4-chlorophenyl)-3-methyl butanoate = (R)-alpha-Cyano(6-methoxy-2-naphthyl)-methanol + (2R)-2-(4-Chlorophenyl)-3-methyl butanoate
